Pathway figure: Transcriptome and Metabolome Reveal the Potential Mechanism of Lodging Resistance in Intergeneric Hybrids between Brassica napus and Capsella bursa-pastoris
Paper: The Transcriptome and Metabolome Reveal the Potential Mechanism of Lodging Resistance in Intergeneric Hybrids between Brassica napus and Capsella bursa-pastoris. Libin Zhang, et al. Int J Mol Sci. 2022 May;23(9):4481. PMC9099622, F6

Caption: Metabolic pathway of lignocellulose by integrating DEGs, differentially accumulated metabolites between ZY821 and YG689. Red marks indicate up-regulated genes or up-accumulated metabolites in the pathway of lignocellulose synthesis. Blue marks indicate down-regulated genes or down-accumulated metabolites in the pathway of lignocellulose synthesis. NewGene_216 and NewGene_6060 are predicted new genes for B. napus by transcriptome analysis.
